MNXR206377: reaction in the MetaNetX namespace

Reaction: phosphatidylinositol 4,5-bisphosphate (MNXM1560694) + phosphate (MNXM9) = Phosphatidylinositol-3,4,5-trisphosphate (MNXM726368) + H2O (WATER)
Not balanced or not checked.
Compounds:
- phosphatidylinositol 4,5-bisphosphate (MNXM1560694; vmhM:pail45p_hs), C44H74O19P3, charge -5, SMILES CCCCC/C=C/C/C=C/C/C=C/C/C=C/CCC(=O)O[C@H](COC(=O)CCCCCCCCCCCCCCC)COP(=O)([O-])O[C@H]1[C@H](O)[C@@H](O)[C@H](OP(=O)([O-])[O-])[C@@H](OP(=O)([O-])[O-])[C@@H]1O
- phosphate (MNXM9; chebi:43474), HO4P, charge -2, SMILES [H]OP(=O)([O-])[O-]
- Phosphatidylinositol-3,4,5-trisphosphate (MNXM726368; hmdb:HMDB0004249), C12H24O22P4, charge 0, SMILES CC(=O)OC(COP(=O)(O)O[C@H]1[C@H](O)[C@@H](OP(=O)(O)O)[C@H](OP(=O)(O)O)[C@@H](OP(=O)(O)O)[C@H]1O)OC(C)=O
- H2O (WATER; mnx:WATER), H2O, charge 0, SMILES [H]O[H]

The same reaction in each source database:
- VMH PI345P3P: Water + 1-phosphatidyl-1D-myo-inositol 3,4,5-trisphosphate(7-) => hydrogenphosphate + phosphatidylinositol 4,5-bisphosphate
- VMH PI345P3Pn: Water + 1-phosphatidyl-1D-myo-inositol 3,4,5-trisphosphate(7-) => phosphatidylinositol 4,5-bisphosphate + hydrogenphosphate
- VMH PITPPH: Water + 1-phosphatidyl-1D-myo-inositol 3,4,5-trisphosphate(7-) => hydrogenphosphate + phosphatidylinositol 4,5-bisphosphate
